Reaction: Starch (MNXM725899) = alpha-cyclodextrin (MNXM740657)
Not balanced or not checked.
Compounds:
- Starch (MNXM725899; sabiorkM:3044), C12H20O11*2, charge 0, SMILES [*]OC1OC(CO)C(OC2OC(CO)C(O[*])C(O)C2O)C(O)C1O
- alpha-cyclodextrin (MNXM740657; chebi:40585), C36H60O30, charge 0, SMILES OC[C@H]1O[C@@H]2O[C@H]3[C@H](O)[C@@H](O)[C@@H](O[C@H]4[C@H](O)[C@@H](O)[C@@H](O[C@H]5[C@H](O)[C@@H](O)[C@@H](O[C@H]6[C@H](O)[C@@H](O)[C@@H](O[C@H]7[C@H](O)[C@@H](O)[C@@H](O[C@H]1[C@H](O)[C@H]2O)O[C@@H]7CO)O[C@@H]6CO)O[C@@H]5CO)O[C@@H]4CO)O[C@@H]3CO

The same reaction in each source database:
- SABIO-RK: Starch = alpha-Cyclodextrin

Names: cyclomaltodextrin glucanotransferase
EC numbers: 2.4.1.19 (cyclomaltodextrin glucanotransferase)
Source identifiers: SABIO-RK 13624
MetaNetX MNXR132182
